Pathway figure: Possible interactions between signaling molecules
Paper: Response of the cerebral vasculature following traumatic brain injury. Arjang Salehi, et al. J Cereb Blood Flow Metab. 2017 Jul;37(7):2320-2339. PMC5531360, F3
Candidate Homo sapiens genes, from OCR of the figure and alias matching: EPO, VWF, FGF2, RHOA

Caption: Possible interactions between signaling molecules. (a) The interplay between these angiogenic factors is critical in understanding the molecular mechanism(s) of vascular repair. After trauma, active cells release angiogenic factors into the injured tissue. VEGF is the key inducer of angiogenesis, which activates PI3K and MAPK pathway leading to EC survival and proliferation. FGF2, Ang-1, and EPO are also up-regulated at distinct times after TBI and these factors signal through VEGF signaling, either by increasing expression of VEGF and/or initiating down-stream PI3K and MAPK pathways. Along with pro-angiogenic factors, anti-angiogenic factors, including vWF, have been shown to inhibit angiogenesis. Migratory processes are controlled by SDF-1α, which activates down-stream PLCγ and RhoA pathway. MMP-9, a target of the PI3K pathway, is pivotal for EC migration. (b) Angiogenic factors are released into the blood stream which can activate cells from bone marrow. Serum VEGF, EPO, and Ang-1 are elevated after TBI and have been associated with postnatal vasculogenesis. Similar to angiogenesis, vasculogenesis is mediated by the VEGF signaling pathway. VEGF causes activation of the PI3K pathway and leads to the up-regulation of NO and MMP-9. MMP-9 converts the Kit ligand to its active, soluble form (sKit). sKit is responsible for mobilizing EPCs from the bone marrow. Activated EPCs then migrate to sites of injury in a process known as chemotaxis. SDF-1α activates down-stream PLCγ and RhoA pathway to induce EPC migration.
